MNXR204461: reaction in the MetaNetX namespace

Reaction: S-adenosyl-L-homocysteine + cobalt-precorrin 5 = S-adenosyl-L-methionine + cobalt-precorrin 4
Mass and charge balanced.
Compounds:
- S-adenosyl-L-homocysteine (MNXM1102167; chebi:57856), C14H20N6O5S, charge 0, SMILES NC1=NC=NC2=C1N=CN2[C@@H]1O[C@H](CSCC[C@H]([NH3+])C(=O)[O-])[C@@H](O)[C@H]1O
- cobalt-precorrin 5 (MNXM1582177; vmhM:copre5), C45H53CoN4O16, charge 1, SMILES CC1OC(=O)C[C@@]2(C)[C@H](CCC(=O)O)C3=CC4=NC(=C(CCC(=O)O)[C@]4(C)CC(=O)O)C[C@]4(C)N=C(/C=C5\N=C(C(CC(=O)O)[C@@]5(C)CCC(=O)O)C12[N-]3)C(CCC(=O)O)=C4CC(=O)O.[Co+2]
- S-adenosyl-L-methionine (MNXM1363767; chebi:59789), C15H23N6O5S, charge 1, SMILES C[S+](CC[C@H]([NH3+])C(=O)[O-])C[C@H]1O[C@@H](N2C=NC3=C2N=CN=C3N)[C@H](O)[C@@H]1O
- cobalt-precorrin 4 (MNXM1582176; vmhM:copre4), C44H50CoN4O16, charge 0, SMILES CC1OC(=O)C[C@@]2(C)[C@H](CCC(=O)O)C3=CC4=N/C(=C\C5=C(CC(=O)O)C(CCC(=O)O)=C(CC6=NC(=C(CC(=O)O)[C@@]6(C)CCC(=O)O)C12[N-]3)[N-]5)[C@@H](CCC(=O)O)[C@]4(C)CC(=O)O.[Co+2]

The same reaction in each source database:
- VMH CPC4MT: S-Adenosyl-L-methionine + cobalt-precorrin 4 => h + S-Adenosyl-L-homocysteine + cobalt-precorrin 5
